One subsystem of Published model mus_musculus, a genome-scale metabolic model of an organism that the file does not name: 9 reactions.
The model file names no subsystems; reactions are grouped by the subsystem or pathway that their identifiers have in BiGG, VMH, KEGG or MetaCyc, so a group may be only a fragment of its pathway.

reaction | equation | compartment | EC | gene rule | PMID
rxn07729 | NADPH + Oxygen + H+ + Caffeine => H2O + Formaldehyde + 1,7-Dimethylxanthine | cytosol | - | - | -
rxn07730 | 1,7-Dimethylxanthine => 5-Acetylamino-6-formylamino-3-methyluracil | cytosol | - | - | -
rxn07733 | 1,7-Dimethylxanthine => 1-Methylxanthine | cytosol | - | - | -
1-methylxanthine:oxygen oxidoreductase | H2O + Oxygen + 1-Methylxanthine => H2O2 + 1-Methyluric acid | cytosol | - | - | -
rxn07735 | 1,7-Dimethylxanthine => 1,7-Dimethyluric acid | cytosol | - | - | -
1,7-dimethylxanthine:oxygen oxidoreductase | H2O + Oxygen + 1,7-Dimethylxanthine => H2O2 + 1,7-Dimethyluric acid | cytosol | - | - | -
3,7-dimethylxanthine:oxygen oxidoreductase | H2O + Oxygen + Theobromine => H2O2 + 3,7-Dimethyluric acid | cytosol | - | - | -
7-methylxanthine:oxygen oxidoreductase | H2O + Oxygen + 7-Methylxanthine => H2O2 + 7-Methyluric acid | cytosol | - | - | -
R07981 | Oxygen + 2 H+ + 1,3,7-Trimethyluric acid => CO2 + 3,6,8-Trimethylallantoin | cytosol | - | - | -

Subsystem: Caffeine metabolism